Putative DNA transport protein HofQ (hofQ, b3391, UniProt P34749)

Organism: Escherichia coli K-12 MG1655
General function: transport
Specific function: Required for the use of extracellular DNA as a nutrient. Could be the porin responsible for transport of DNA across the outer membrane.

Gene Ontology:
Function: carbon utilization; cell outer membrane; DNA binding; pilus assembly; protein secretion; protein transporter activity; transport